# Bacteriopheophytin
KEGG compound C05798
Also called: Bacteriopheophytin a

## Properties
* Formula: C55H76N4O6
* Exact mass: 888.5765
* Mol weight: 889.21

## Reactions
* Phytyl diphosphate + Chlorophyllide <=> Bacteriopheophytin + Magnesium cation + Diphosphate (R04795)

## Pathways
* Porphyrin metabolism (map00860)

## Cross-references
* CAS: 17453-58-6
* PubChem: 8093
* ChEBI: 2978
* PDB-CCD: BPH[PDBj]
* J-GLOBAL: J679.042I
